XhR1, Cytochrome P450 (MITE MITE0000205; uniprot A0A4Z0Z6W8, genpept TGJ85106.1)

Cofactors: Heme, Fe

Reaction 1: hydroxylation. Hydroxylation of isopropenyl side chain of aristolochene.
  C=C(C)[C@H]1CC=C2[C@H](O)CC[C@H](C)[C@@]2(C)C1 => C=C(CO)[C@H]1CC=C2[C@H](O)CC[C@H](C)[C@@]2(C)C1 (Hydroxylation of C-13 in isopropenyl side chain)
  C=C(C)[C@H]1CC=C2C[C@H](O)C[C@H](C)[C@@]2(C)C1 => C=C(CO)[C@H]1CC=C2C[C@H](O)C[C@H](C)[C@@]2(C)C1 (Hydroxylation of C-13 in isopropenyl side chain)
  CC(C)[C@H]1CC=C2C[C@H](O)C[C@H](C)[C@@]2(C)C1 => CC(CO)[C@H]1CC=C2C[C@H](O)C[C@H](C)[C@@]2(C)C1 (Hydroxylation of C-13 in isopropenyl side chain)
  reaction SMARTS: [#6:1]1-[#6:15]-[#6@:13](\[#6:14])-[#6@@:4]2(\[#6:12])-[#6:5]-[#6@@:6](/[#6:9](-[#6:11])~[#6:10])-[#6:7]-[#6:8]=[#6:3]-2-[#6:2]-1>>[#6:1]1-[#6:15]-[#6@:13](\[#6:14])-[#6@@:4]2(\[#6:12])-[#6:5]-[#6@@:6](/[#6:9](~[#6:10])-[#6:11]-[#8])-[#6:7]-[#6:8]=[#6:3]-2-[#6:2]-1
  evidence: Heterologous expression; doi:10.1039/d3sc04172g
Reaction 2: carboxylation. Carboxylation of isopropenyl side chain of aristolochene.
  CC(C)[C@H]1CC=C2[C@H](O)CC[C@H](C)[C@@]2(C)C1 => CC(C(=O)O)[C@H]1CC=C2[C@H](O)CC[C@H](C)[C@@]2(C)C1 (Carboxylation of C-13 in isopropenyl side chain)
  C=C(C)[C@H]1CC=C2C[C@H](O)C[C@H](C)[C@@]2(C)C1 => C=C(C(=O)O)[C@H]1CC=C2C[C@H](O)C[C@H](C)[C@@]2(C)C1 (Carboxylation of C-13 in isopropenyl side chain)
  reaction SMARTS: [#6:1]1-[#6:15]-[#6@:13](\[#6:14])-[#6@@:4]2(\[#6:12])-[#6:5]-[#6@@:6](/[#6:9](-[#6:11])~[#6:10])-[#6:7]-[#6:8]=[#6:3]-2-[#6:2]-1>>[#6:1]1-[#6:15]-[#6@:13](\[#6:14])-[#6@@:4]2(\[#6:12])-[#6:5]-[#6@@:6](/[#6:9](~[#6:10])-[#6:11](=[#8])-[#8])-[#6:7]-[#6:8]=[#6:3]-2-[#6:2]-1
  evidence: Heterologous expression; doi:10.1039/d3sc04172g

References: doi:10.1039/d3sc04172g